delta(3,5)-delta(2,4)-dienoyl-CoA isomerase (EC 5.3.3.-): catalytic mechanism

Fatty acids are metabolised by sequential removal of two-carbon units by oxidation at the beta-carbon. Only saturated fatty acids or unsaturated fatty acids with double bonds extending from even-numbered carbon atoms can enter the main beta-oxidation pathway, so double bonds at odd-numbered carbon atoms in unsaturated fatty acids has to be converted to even-numbered double bonds to enter beta-oxidation. Dienoyl-CoA isomerase catalyses the conversion of 3-trans,5-cis dienoyl-CoA into 2-trans,4-trans dienoyl-CoA. The enzyme is present in mitochondria and peroxisomes. It uses fatty acyl substrates with side-chains ranging at least from C8 to C20. The reaction used as example uses a C8 compund as substrate. This enzyme also exhibits delta(3,5,7)-delta(2,4,6)-trienoyl-CoA isomerase activity [PMID:11278886].
Reference protein: Delta(3,5)-Delta(2,4)-dienoyl-CoA isomerase, mitochondrial, Ech1 (Q62651) of Rattus norvegicus (Rat)
Reaction: (3E,5Z)-tetradecadienoyl-CoA(4-) (CHEBI:71586) => trans,trans-deca-2,4-dienoyl-CoA(4-) (CHEBI:62244)

Mechanism proposal 1 (rating 3 of 3): Glu196 acts as a base to abstract a proton from C2 to initiate the shifting of the double bonds. Asp204 donates a proton to C6 to complete the reaction.
Step 1. Glu196 OE2 atom abstracts a proton from C2 of the substrate, initiating a rearrangement of double bonds, causing Asp204 to donate its proton to C6 of the substrate. This is facilitated by the binding of the thioester oxygen atom in the oxyanion hole formed by the peptide nitrogens of Ile117 and of Gly173. At the end of this step, the enzyme is ready to perform the reverse isomerisation reaction.
Chemical components: native state of enzyme regenerated, overall product formed, proton relay, assisted tautomerisation (not keto-enol), overall reactant used, proton transfer
References: The crystal structure of dienoyl-CoA isomerase at 1.5 å resolution reveals the importance of aspartate and glutamate sidechains for catalysis (PMID:9739087); Delta 3,5,delta 2,4-dienoyl-CoA isomerase is a multifunctional isomerase. A structural and mechanistic study. (PMID:11278886)

Catalytic residues:
- Glu196 (Glu196 in PDB 1dci chain A, CATH 3.90.226.10): hydrogen bond acceptor, polar/non-polar interaction, proton acceptor
- Asp204 (Asp204 in PDB 1dci chain A, CATH 3.90.226.10): polar/non-polar interaction, proton donor
- Asp176 (Asp176 in PDB 1dci chain A, CATH 3.90.226.10): activator, electrostatic stabiliser, hydrogen bond donor
- Gly173 (Gly173 in PDB 1dci chain A, CATH 3.90.226.10), main-N: transition state stabiliser
- Ile117 (Ile117 in PDB 1dci chain A, CATH 3.90.226.10), main-N: transition state stabiliser
